Category: JAMM/MPN+ metallopeptidase family
Organism: Homo sapiens
Source: HGNC, mainclass

Members (12):
BRCC3, COPS5, COPS6, EIF3F, EIF3H, MPND, MYSM1, PRPF8, PSMD14, PSMD7, STAMBP, STAMBPL1